Possible Homo sapiens genes, matched automatically to the figure's text: COCH, DECR1, ACY1, CHURC1, RBM14, KANK2, CACYBP, TP53INP1, TSACC, RBM14-RBM4

Caption: A. Sphingosine/ceramide metabolism. Enzymes mediating the illustrated transformations are listed on the left, names of the products on the right. This figure highlights the biosynthetic pathway leading to sphingosine phosphate production. Not shown are the pathways that produce sphingomyelin and glycosphingolipids from ceramide and the degradative pathways that produce ceramide from sphingomyelin via sphingomyelinases, sphingosine from sphingosine-1-phosphate via sphingosine-1-phosphate phosphatases, and the degradation of sphingosine-1-phosphate by sphingosine-1-phosphate lyase. B. Sphingosine kinase substrates are used for ceramide synthesis. Illustrated are the routes of ceramide synthesis from the de novo pathway (from the top) and the salvage pathway (from the bottom) and how sphingosine kinase can potentially divert substrates from these routes of ceramide synthesis.
Paper: Sphingosine kinase localization in the control of sphingolipid metabolism. Deanna L. Siow, et al. Adv Enzyme Regul. ;51(1):229-244. PMC3079002, F1
Pathway figure: Sphingosine kinase localization in the control of sphingolipid metabolism
